hps3 (ZFIN:ZDB-GENE-061110-115)
Organism: Danio rerio
Type: Gene Ontology causal activity model

Annotated activities:
- hps3 has protein binding; input hps5 [physical interaction: PMID 23893484]